1,2-dimethylnaphthalene
Homo sapiens, Comparative Toxicogenomics Database, MeSH C117619

1,2-dimethylnaphthalene results in decreased activity of protein:
- CYP1A2 (PMID 15916432)
